A compound

Properties
* Formula: C11H12O3
* Exact mass: 192.0786
* Mol weight: 192.21

Reactions
* (2-Naphthyl)methanol + Oxygen + NADH + H+ <=> this compound + NAD+ (R06930, EC 1.14.12.12)
* this compound + NAD+ <=> 1,2-Dihydroxy-7-hydroxymethylnaphthalene + NADH + H+ (R06931, EC 1.3.1.29)

Pathways
* Naphthalene degradation (map00626)
* Microbial metabolism in diverse environments (map01120)

Name of this compound: cis-1,2-Dihydroxy-1,2-dihydro-7-hydroxymethylnaphthalene
KEGG compound C14104

Cross-references
* PubChem: 854340
* ChEBI: 23266
* J-GLOBAL: J2.787.874A
